CAMTA2: pathway-derived functional interactions
Reactome functional interaction network. Organism: Homo sapiens.

- CAMTA2 is acted on by [expression control] CTCFL.